Organism: Coprinopsis cinerea (Inky cap fungus) (Hormographiella aspergillata)

Sub-pathway: L-tryptophan from chorismate
Step 5 of 5: Tryptophan synthase, gene TRP-1, UniProt P16578, EC 4.2.1.20
  (1S,2R)-1-C-(indol-3-yl)glycerol 3-phosphate + L-serine = D-glyceraldehyde 3-phosphate + L-tryptophan + H2O [RHEA:10532]
  Cofactors: pyridoxal 5'-phosphate

Pathway: L-tryptophan biosynthesis (amino-acid biosynthesis) in Coprinopsis cinerea (Inky cap fungus) (Hormographiella aspergillata).
